EC 2.4.1.99: sucrose:sucrose fructosyltransferase (BRENDA) (part 3 of 3)
Reaction: 2 sucrose = D-glucose + beta-D-fructofuranosyl-(2->1)-beta-D-fructofuranosyl alpha-D-glucopyranoside

Protein in Aspergillus niger: studied in [Yun 1996]
Substrates and products in Aspergillus niger: sucrose + sucrose -> D-glucose + 1F-beta-D-fructosylsucrose [Yun 1996]
Application in Aspergillus niger: nutrition (production of fructooligosaccharides from sucrose as alternative sweeteners with low calories, no cariogenicity, safety for diabetic and bifidus-stimulating functionality. The production yield of fructooligosaccharides using enzymes originated from plants is low and mass production of the enzyme is quite limited by seasonal conditions. Therefore industrial production depends chiefly on fungal enzymes) [Yun 1996]

Protein in Aureobasidium pullulans: studied in [Yun 1996]
Substrates and products in Aureobasidium pullulans: sucrose + sucrose -> D-glucose + 1F-beta-D-fructosylsucrose [Yun 1996]
Stability in Aureobasidium pullulans: operational stability in semibatch culture 20-60 days, operational stability in continous culture is 100 days [Yun 1996]

Protein in Beta vulgaris: studied in [Yun 1996]
Substrates and products in Beta vulgaris: sucrose + sucrose -> D-glucose + 1F-beta-D-fructosylsucrose [Yun 1996]
Source tissue in Beta vulgaris: leaf [Yun 1996]

Protein in Ammocharis longifolia / Aspergillus phoenicis / Aspergillus sp. / Fusarium sp. / Lactuca sativa / Lycoris radiata: studied in [Yun 1996]
Substrates and products in Ammocharis longifolia / Aspergillus phoenicis / Aspergillus sp. / Fusarium sp. / Lactuca sativa / Lycoris radiata: sucrose + sucrose -> D-glucose + 1F-beta-D-fructosylsucrose [Yun 1996]

Protein in Rhodotorula sp. LEB-V10: studied in [Hernalsteens 2008]
Natural substrates and products in Rhodotorula sp. LEB-V10: sucrose + sucrose -> D-glucose + 1-kestose [Hernalsteens 2008]

Protein in Asparagus officinalis HLA-7: studied in [Shiomi 2007]

References:
[Yun 1996] Yun, J.W. Fructooligosaccharides - occurence, preparation, and application (1996), Enzyme Microb. Technol., 19, 107-117.
[Shiomi 2007] Shiomi, N.; Benkeblia, N.; Onodera, S.; Omori, T.; Takahashi, N.; Fujishima, M.; Yoshihira, T.; Kosaka, S. Saccharide and fructooligosaccharide contents, and invertase, 1-KHE, 1-SST, 1-FET and 6G-FFT activities in green asparagus spears during storage: effects of temperature and spear portion (2007), J. Appl. Glycosci., 54, 187-194.
[Hernalsteens 2008] Hernalsteens, S.; Maugeri, F. Purification and characterisation of a fructosyltransferase from Rhodotorula sp. (2008), Appl. Microbiol. Biotechnol., 79, 589-596.